Alternate Carbon Metabolism in an organism that the file does not name
Subsystem of OptFlux repository model iAK692, a genome-scale metabolic model of an organism that the file does not name. It holds 27 reactions and 34 genes.

1. SP0395, EC 2.4.1.13
   D-fructose + UDP-D-glucose -> sucrose + UDP  (cytosol)
   Genes: SPLC1_S430370

2. SP0396, EC 5.1.3.4
   L-ribulose-5-phosphate <-> D-xylulose-5-phosphate  (cytosol)
   Genes: SPLC1_S510540

3. SP0399, EC 2.7.1.30
   glycerol + ATP -> sn-glycerol-3-phosphate + ADP + H+  (cytosol)
   Genes: SPLC1_S630300

4. SP0400, EC 1.1.1.6
   NAD+ + glycerol -> dihydroxy-acetone + NADH + H+  (cytosol)
   Genes: SPLC1_S010350 Closed in the default model.

5. SP0401, EC 2.7.1.4
   D-fructose + ATP -> fructose-6-phosphate + ADP + H+  (cytosol)
   Genes: SPLC1_S542700

6. SP0403, EC 5.3.1.8
   mannose-6-phosphate <-> fructose-6-phosphate  (cytosol)
   Genes: SPLC1_S270410 or SPLC1_S203320

7. SP0404, EC 5.4.2.8
   alpha-D-mannose-1-phosphate <-> mannose-6-phosphate  (cytosol)
   Genes: SPLC1_S541270 or SPLC1_S033300

8. SP0405, EC 2.7.1.15
   D-ribose + ATP -> D-ribose-5-phosphate + ADP + H+  (cytosol)
   Genes: SPLC1_S542700 or SPLC1_S500190 or SPLC1_S103240

9. SP0406, EC 3.5.1.25
   H2O + N-acetyl-D-glucosamine-6-phosphate -> D-glucosamine-6-phosphate + acetate  (cytosol)
   Genes: SPLC1_S040850

10. SP0402, EC 3.1.1.31
   H2O + D-glucosamine-6-phosphate -> NH4+ + fructose-6-phosphate  (cytosol)
   Genes: SPLC1_S260440

11. SP0407, EC 2.7.1.11
   D-sedoheptulose-7-phosphate + ATP -> D-sedoheptulose-1,7-bisphosphate + ADP  (cytosol)
   Genes: SPLC1_S541540 or SPLC1_S040060

12. SP0408, EC 2.7.1.11
   D-sedoheptulose-7-phosphate + UTP -> D-sedoheptulose-1,7-bisphosphate + UDP  (cytosol)
   Genes: SPLC1_S541540 or SPLC1_S040060 Closed in the default model.

13. SP0409, EC 2.7.1.11
   D-sedoheptulose-7-phosphate + CTP -> D-sedoheptulose-1,7-bisphosphate + CDP  (cytosol)
   Genes: SPLC1_S541540 or SPLC1_S040060 Closed in the default model.

14. SP0410, EC 2.7.1.11
   D-sedoheptulose-7-phosphate + ITP -> D-sedoheptulose-1,7-bisphosphate + IDP  (cytosol)
   Genes: SPLC1_S541540 or SPLC1_S040060 Closed in the default model.

15. SP0411, EC 1.2.1.3
   acetaldehyde + NAD+ + H2O -> NADH + acetate + 2 H+  (cytosol)
   Genes: SPLC1_S203470

16. SP0412, EC 5.4.2.7
   deoxyribose-1-phosphate <-> deoxyribose-5-phosphate  (cytosol)
   Genes: SPLC1_S541610 or SPLC1_S590520

17. SP0413, EC 2.4.1.25
   maltose + H2O -> 2 alpha-D-glucose  (cytosol)
   Genes: SPLC1_S208430 or SPLC1_S201360 or SPLC1_S201370

18. SP0417, EC 2.7.7.12
   UDP-D-glucose + alpha-D-galactose 1-phosphate <-> alpha-D-glucose-1-phosphate + UDP-galactose  (cytosol)
   Genes: SPLC1_S102320

19. SP0418, EC 5.1.3.2
   UDP-D-glucose <-> UDP-galactose  (cytosol)
   Genes: SPLC1_S371170 or SPLC1_S041090 or SPLC1_S030530

20. SP0416, EC 5.4.2.2
   alpha-D-glucose-1-phosphate <-> alpha-D-glucose-6-phosphate  (cytosol)
   Genes: SPLC1_S541610 or SPLC1_S590520

21. SP0415, EC 2.4.1.15
   UDP-D-glucose + alpha-D-glucose-6-phosphate -> UDP + trehalose 6-phosphate + H+  (cytosol)
   Genes: SPLC1_S540710

22. SP0414, EC 3.1.3.12
   trehalose 6-phosphate + H2O -> trehalose + phosphate  (cytosol)
   Genes: unknown gene Closed in the default model.

23. SP0612, EC 5.4.99.16
   maltose <-> trehalose  (cytosol)
   Genes: SPLC1_S360630

24. SP0422, EC 2.7.7.33
   CTP + alpha-D-glucose-1-phosphate + H+ -> diphosphate + CDPglucose  (cytosol)
   Genes: SPLC1_S510060 or SPLC1_S140020

25. SP0423, EC 4.2.1.45
   CDPglucose -> CDP-4-dehydro-6-deoxy-D-glucose  (cytosol)
   Genes: SPLC1_S140030

26. SP0419, EC 3.1.3.18
   H2O + 2-phosphoglycolate -> glycolate + phosphate  (cytosol)
   Genes: SPLC1_S011340 or SPLC1_S420400 or SPLC1_S131000 Closed in the default model.

27. SP0420, EC 1.1.3.15
   glycolate + O2 -> glyoxylate + H2O2  (cytosol)
   Genes: SPLC1_S203790 Closed in the default model.

Genes: SPLC1_S430370, SPLC1_S510540, SPLC1_S630300, SPLC1_S010350, SPLC1_S542700, SPLC1_S260440, SPLC1_S270410, SPLC1_S203320, SPLC1_S541270, SPLC1_S033300, SPLC1_S500190, SPLC1_S103240, SPLC1_S040850, SPLC1_S541540, SPLC1_S040060, SPLC1_S203470, SPLC1_S541610, SPLC1_S590520, SPLC1_S208430, SPLC1_S201360, SPLC1_S201370, SPLC1_S540710, SPLC1_S102320, SPLC1_S371170, SPLC1_S041090, SPLC1_S030530, SPLC1_S011340, SPLC1_S420400, SPLC1_S131000, SPLC1_S203790, SPLC1_S510060, SPLC1_S140020, SPLC1_S140030, SPLC1_S360630